MNXR135392: reaction in the MetaNetX namespace

Reaction: (R)-3-Methyl-2-oxobutanoate + acetate = 4-methyl-3-oxopentanoate
Not balanced or not checked.
Compounds:
- (R)-3-Methyl-2-oxobutanoate (MNXM13739; seedM:cpd12804)
- acetate (MNXM26; chebi:30089), C2H3O2, charge -1, SMILES CC(=O)[O-]
- 4-methyl-3-oxopentanoate (MNXM3851; chebi:62222), C6H9O3, charge -1, SMILES CC(C)C(=O)CC(=O)[O-]
EC numbers: 4.1.99.-

The same reaction in each source database:
- ModelSEED rxn06845: beta-Ketoisocaproate = Acetate + (R)-3-Methyl-2-oxobutanoate
